Ortholog: alkaline phosphatase D
KEGG ortholog K01113
Symbol: phoD
EC: 3.1.3.1

Reactions catalysed
- 7,8-Dihydroneopterin 3'-triphosphate + 3 H2O <=> 7,8-Dihydroneopterin + 3 Orthophosphate (R04620)

Pathways
- Folate biosynthesis (map00790)
- Metabolic pathways (map01100)
- Biosynthesis of cofactors (map01240)
- Two-component system (map02020)

Modules
- Tetrahydrofolate biosynthesis, GTP => THF (M00126)

Functional classification
- Enzymes > 3. Hydrolases > 3.1  Acting on ester bonds > 3.1.3  Phosphoric-monoester hydrolases > 3.1.3.1  alkaline phosphatase

Genes in model organisms
- Arabidopsis thaliana (thale cress): AT5G42370
- Bacillus subtilis subsp. subtilis 168: phoD
- Oryza sativa japonica (Japanese rice): 4329834
- Pseudomonas aeruginosa PAO1: eddA

Cross-references
- COG: COG3540
- GO: 0004035

References
- Eder S et al. A Bacillus subtilis secreted phosphodiesterase/alkaline phosphatase is the product of a Pho regulon gene, phoD. Microbiology 142 ( Pt 8):2041-7 (1996) PMID:8760916
